Causal activity model. Organism: Aspergillus carbonarius ITEM 5010.

1. polyketide synthase activity, enabled by otaA [PMID 24699234]
   input: acetyl-CoA [PMID 24699234]; malonyl-CoA [PMID 24699234]
   part of: ochratoxin A biosynthetic process [PMID 24699234]
   provides input for step 2 (otaC oxidoreductase activity) [24699234]
2. oxidoreductase activity, enabled by otaC [PMID 24699234]
   part of: ochratoxin A biosynthetic process [PMID 24699234]
   provides input for step 3 (otaB non-ribosomal peptide synthetase activity) [24699234]
3. non-ribosomal peptide synthetase activity, enabled by otaB [PMID 24699234]
   input: L-phenylalanine [PMID 24699234]
   part of: ochratoxin A biosynthetic process [PMID 24699234]
   provides input for step 4 (otaD catalytic activity) [24699234]
4. catalytic activity, enabled by otaD [PMID 24699234]
   output: ochratoxin A [PMID 24699234]
   part of: ochratoxin A biosynthetic process [PMID 24699234]

Gene products: otaA, otaB, otaC, otaD

Model: Ochratoxin biosynthesis in A. carbonarius